EC 3.1.1.25: 1,4-lactonase (BRENDA) (part 2 of 4)
Specific activity in Homo sapiens: 11.4 µmol/min/mg (pH 8.0, 25°C, substrate: gamma-phenyl-gamma-butyrolactone, purified recombinant enzyme) [Draganov 2005]; 11.7 µmol/min/mg (pH 8.0, 25°C, substrate: delta-hexalactone, purified recombinant enzyme) [Draganov 2005]; 14.5 µmol/min/mg (pH 8.0, 25°C, substrate: delta-valerolactone, purified recombinant enzyme) [Draganov 2005]; 20.7 µmol/min/mg (pH 8.0, 25°C, substrate: alpha-angelicalactone, purified recombinant enzyme) [Draganov 2005]; 22.7 µmol/min/mg (pH 8.0, 25°C, substrate: delta-tetradecanolactone, purified recombinant enzyme) [Draganov 2005]; 23.9 µmol/min/mg (pH 8.0, 25°C, substrate: gamma-hexalactone, purified recombinant enzyme) [Draganov 2005]; 25.6 µmol/min/mg (pH 8.0, 25°C, substrate: gamma-octalactone, purified recombinant enzyme) [Draganov 2005]; 27.5 µmol/min/mg (pH 8.0, 25°C, substrate: 5-hydroxy-6E,8Z,11Z,14Z-eicosatetraenoic acid 1,5-lactone, purified recombinant enzyme) [Draganov 2005]; 27.7 µmol/min/mg (pH 8.0, 25°C, substrate: gamma-heptalactone, purified recombinant enzyme) [Draganov 2005]; 30.9 µmol/min/mg (pH 8.0, 25°C, substrate: gamma-nonalactone, purified recombinant enzyme) [Draganov 2005]; 32.1 µmol/min/mg (pH 8.0, 25°C, substrate: gamma-butyrolactone, purified recombinant enzyme) [Draganov 2005]; 40.7 µmol/min/mg (pH 8.0, 25°C, substrate: 2-coumaranone, purified recombinant enzyme) [Draganov 2005]; 44.3 µmol/min/mg (pH 8.0, 25°C, substrate: delta-decanolactone, purified recombinant enzyme) [Draganov 2005]; 45 µmol/min/mg (pH 8.0, 25°C, substrate: gamma-valerolactone, purified recombinant enzyme) [Draganov 2005]; 45.6 µmol/min/mg (pH 8.0, 25°C, substrate: gamma-decanolactone, purified recombinant enzyme) [Draganov 2005]; 51.7 µmol/min/mg (pH 8.0, 25°C, substrate: gamma-hexalactone, purified recombinant enzyme) [Draganov 2005]; 57.2 µmol/min/mg (pH 8.0, 25°C, substrate: gamma-heptalactone, purified recombinant enzyme) [Draganov 2005]; 63 µmol/min/mg (pH 8.0, 25°C, substrate: gamma-phenyl-gamma-butyrolactone, purified recombinant enzyme) [Draganov 2005]; 69.2 µmol/min/mg (pH 8.0, 25°C, substrate: gamma-octalactone, purified recombinant enzyme) [Draganov 2005]; 71.4 µmol/min/mg (pH 8.0, 25°C, substrate: gamma-undecanolactone, purified recombinant enzyme) [Draganov 2005]; 72 µmol/min/mg (pH 8.0, 25°C, substrate: delta-hexalactone, purified recombinant enzyme) [Draganov 2005]; 75.4 µmol/min/mg (pH 8.0, 25°C, substrate: 5-hydroxy-6E,8Z,11Z,14Z-eicosatetraenoic acid 1,5-lactone, purified recombinant enzyme) [Draganov 2005]
Specific activity in Homo sapiens: 84.4 µmol/min/mg (pH 8.0, 25°C, substrate: delta-undecanolactone, purified recombinant enzyme) [Draganov 2005]; 126.1 µmol/min/mg (pH 8.0, 25°C, substrate: dihydrocoumarin, purified recombinant enzyme) [Draganov 2005]; 127.6 µmol/min/mg (pH 8.0, 25°C, substrate: gamma-undecanolactone, purified recombinant enzyme) [Draganov 2005]; 129.9 µmol/min/mg (pH 8.0, 25°C, substrate: dihydrocoumarin, purified recombinant enzyme) [Draganov 2005]; 135.7 µmol/min/mg (pH 8.0, 25°C, substrate: 2-coumaranone, purified recombinant enzyme) [Draganov 2005]; 144.7 µmol/min/mg (pH 8.0, 25°C, substrate: gamma-nonalactone, purified recombinant enzyme) [Draganov 2005]; 150 µmol/min/mg (pH 8.0, 25°C, substrate: delta-nonalactone, purified recombinant enzyme) [Draganov 2005]; 154 µmol/min/mg (pH 8.0, 25°C, substrate: delta-tetradecanolactone, purified recombinant enzyme) [Draganov 2005]; 173.8 µmol/min/mg (pH 8.0, 25°C, substrate: gamma-decanolactone, purified recombinant enzyme) [Draganov 2005]; 183 µmol/min/mg (pH 8.0, 25°C, substrate: alpha-angelicalactone, purified recombinant enzyme) [Draganov 2005]; 251 µmol/min/mg (pH 8.0, 25°C, substrate: delta-decanolactone, purified recombinant enzyme) [Draganov 2005]; 287 µmol/min/mg (pH 8.0, 25°C, substrate: delta-undecanolactone, purified recombinant enzyme) [Draganov 2005]; 329.5 µmol/min/mg (pH 8.0, 25°C, substrate: homogentisic acid lactone, purified recombinant enzyme) [Draganov 2005]; 671 µmol/min/mg (pH 8.0, 25°C, substrate: delta-valerolactone, purified recombinant enzyme) [Draganov 2005]; 212 µmol/min/mg [Lu 2006]; new enzymatic tests are developed that detect total PON1 levels, irrespective of high-density lipoprotein status and R/Q polymorphism, as well as the degree of catalytic stimulation and increased stability that follows tight binding of PON1 to HDLapoA-I. The tests are based on measuring total PON1 levels with a fluorogenic phosphotriester, measuring the lipolactonase activity with a chromogenic lactone, and assaying the chelator-mediated inactivation rate of the enzyme. The latter two are affected by tight binding of high-density lipoprotein and thereby derive the levels of the serum PON1-HDL complex. The new tests are demonstrated with a group of healthy individuals and show that the levels of PON1-HDL vary by a factor of 12 [Gaidukov 2007]
Function in Homo sapiens: physiological function (the presence of a particular amino acid residue at position 192 differentially alters the effect of the H115W substitution, and the H115 residue is not always needed for the lactonase and arylesterase activities of the enzyme. The amino acid residues at position 192 and 115 act in conjunction in modulating the hydrolytic activities of the enzyme) [Bajaj 2014]
Expression in Homo sapiens: down-regulated (enzyme activities in fluorosis patients are considerably decreased up to 56.45% (mild), 61.5% (moderate) and 50% (severe) as compared to control group) [Arulkumar 2017]; up-regulated (enzyme activities and levels are higher in polycystic ovarian syndrome patients than in the control group) [Zhang 2015]
Localisation in Homo sapiens: high density lipoprotein-associated enzyme [Khersonsky 2006]
Source tissue in Homo sapiens: blood plasma [Fishbein 1966a, Fishbein 1966b, Tavori 2008]; blood serum [Billecke 2000, Draganov 2005, Gaidukov 2007, Tripathy 2017, Arulkumar 2017, Bizon 2018, Zhang 2015, Perla-Kajan 2018, Le 2015]; serum [Rock 2008, Hu 2009, Bayrak 2011, Rosenblat 2012]; liver (the enzyme is expressed mainly in the liver) [Hu 2009]; plasma [Nguyen 2009, Renault 2010]; monocyte [Solmaz Avcikurt 2018]; U-937 cell [Solmaz Avcikurt 2018]
Post-translational modification in Homo sapiens: glycoprotein [Draganov 2005, Hu 2009]
Variants in Homo sapiens: C284A (no lactonase activity with either homogentisic acid lactone or undecanoic-delta-lactone) [Billecke 2000]; H115A (activity with dicoumarin is 366% compared to wild-type activity, activity with delta-valerolactone is 3% of wild-type activity, activity with gamma-nonalactone is 1% of wild-type activity) [Khersonsky 2006]; H115Q (activity with dicoumarin is 268% compared to wild-type activity, activity with delta-valerolactone is 4.96% of wild-type activity, activity with gamma-nonalactone is 1.2% of wild-type activity. kcat/Km for delta-valerolactone is 2.2% of wild-type value, kcat/Km for gamma-nonalactone is 0.3% of wild-type value, kcat/Km for gamma-caprolactone is 1.4% of wild-type value, kcat/Km for 5-(thiobutyl)butyrolactone is 1.1% of wild-type value. Mutant with reduced lactonase activity, exhibits reduced or no biological function in ex vivo assay) [Khersonsky 2006]; H115Q/H134Q (kcat/Km for 5-(thiobutyl)butyrolactone is 0.2% of wild-type value mutant with reduced lactonase activity, exhibits reduced or no biological function in ex vivo assay) [Khersonsky 2006]; H115W (activity with dicoumarin is 261% compared to wild-type activity, activity with delta-valerolactone is 0.6% of wild-type activity, activity with gamma-nonalactone is 0.1% of wild-type activity) [Khersonsky 2006]; H134Q (activity with dicoumarin is 77% compared to wild-type activity, activity with delta-valerolactone is 13% of wild-type activity, activity with gamma-nonalactone is 22% of wild-type activity. kcat/Km for delta-valerolactone is 11% of wild-type value, kcat/Km for gamma-nonalactone is 8% of wild-type value, kcat/Km for gamma-caprolactone is 19% of wild-type value, kcat/Km for 5-(thiobutyl)butyrolactone is 6.5% of wild-type value. Mutant with reduced lactonase activity, exhibits reduced or no biological function in ex vivo assay) [Khersonsky 2006]; H184Q (activity with dicoumarin is 57% compared to wild-type activity, activity with delta-valerolactone is 44% of wild-type activity, activity with gamma-nonalactone is 44% of wild-type activity) [Khersonsky 2006]; H184T (activity with dicoumarin is 17% compared to wild-type activity, activity with delta-valerolactone is 35% of wild-type activity, activity with gamma-nonalactone is 39% of wild-type activity) [Khersonsky 2006]; H285Q (activity with dicoumarin is 22% compared to wild-type activity, activity with delta-valerolactone is 20% of wild-type activity, activity with gamma-nonalactone is 38% of wild-type activity) [Khersonsky 2006]
Variants in Homo sapiens: H285S (activity with dicoumarin is 13% compared to wild-type activity, activity with delta-valerolactone is 8% of wild-type activity, activity with gamma-nonalactone is 16% of wild-type activity) [Khersonsky 2006]; D183N (the mutant disfavors paraoxon binding due to its charged nature and possible electrostatic repulsion with the phosphate group of paraoxon) [Hu 2009]; F222D (the mutation abolishes both esterase and PON activity of PON1) [Hu 2009]; F222Y (the mutation abolishes the PON activity of PON1 but retains the esterase activity with a 1.5fold increase in KM for phenyl acetate) [Hu 2009]; H115W (the mutant shows a 2fold increase in PON1 activity compared to the wild type enzyme) [Hu 2009]; L69V (the mutant shows a 4-16fold increase in PON1 activity compared to the wild type enzyme) [Hu 2009]; L69V/V369A (the mutant shows increased paraoxon binding affinity compared to the wild type enzyme) [Hu 2009]; R192Q (the polymorphic residue R192Q interacts with the leaving group of paraoxon, suggesting it plays an important role in the proper positioning of this substrate in the active site) [Hu 2009]; S193P (the mutation increases phosphotriesterase activity of PON1) [Hu 2009]; V346A (the mutant shows a 4-16fold increase in PON1 activity compared to the wild type enzyme) [Hu 2009]; H115W (significant decrease in the rate of catalysis, moderate increase of the affinity of the substrate) [Bajaj 2014]; H115W/R192K (kinetic parameters comparable to mutant H115W) [Bajaj 2014]; H115W/R192Q (complete loss of activity) [Bajaj 2014]; the presence of a (His)6-tag at the N-terminus and at both the N- and C-termini decreases the enzymatic activity of the recombinant protein. The activity is unaffected by the presence of a (His)6-tag at its C-terminus [Bajaj 2014]; L69G/S111T/H115W/H134R/R192K/F222S/T332S (mutant designed for expression in Escherichia coli in soluble and active form. Activity towards delta-valerolactone and homocysteinthiolactone is similar to wild-type, ativity towards N-oxododecanoyl-DL-homoserine lactone is 4fold increased) [Bajaj 2013]; R180T (the mutant retains a partial hydrolyzing activity against homocysteinethiolactone, whereas the delta-valerolactone-hydrolyzing activity is completely abolished) [Tripathy 2017]; L55M (the mutant enzyme shows decreased lactonase activities compared to the wild type) [Zhang 2015]; Q192R (the mutant enzyme shows increased lactonase activities compared to the wild type) [Zhang 2015]; Q192R (the mutant exhibits significantly lower homocysteine-thiolactone/creatinine levels and has 2.6 and 3.3fold greater catalytic efficiency with homocysteine-thiolactone and paraoxon, respectively, than the wild type enzyme) [Perla-Kajan 2018]
Subunits in Homo sapiens: dimer (2 * 40000, SDS-PAGE) [Draganov 2005]; dimer (2 * 39000, recombinant enzyme) [Draganov 2005]; trimer (3 * 42000, recombinant enzyme, SDS-PAGE) [Draganov 2005]; x * 40000, SDS-PAGE [Lu 2006, Bajaj 2014]; x * 45000, SDS-PAGE [Nguyen 2009, Bayrak 2011, Tripathy 2017]
Molecular weight in Homo sapiens: 17500 Da (recombinant enzyme, nondenaturing PAGE) [Draganov 2005]; 39000 Da (2 * 39000, recombinant enzyme) [Draganov 2005]; 40000 Da (2 * 40000, SDS-PAGE) [Draganov 2005]; 42000 Da (3 * 42000, recombinant enzyme, SDS-PAGE) [Draganov 2005]; 91900 Da (serum enzyme, nondenaturing PAGE) [Draganov 2005]; 94900 Da (recombinant enzyme, nondenaturing PAGE) [Draganov 2005]; 95600 Da (recombinant enzyme, nondenaturing PAGE) [Draganov 2005]; 40000 Da (x * 40000, SDS-PAGE) [Lu 2006, Bajaj 2014]; 45000 Da (x * 45000, SDS-PAGE) [Nguyen 2009, Bayrak 2011]
pH optimum in Homo sapiens: 6 (lactonization) [Fishbein 1966a]; 8.6 (hydrolysis) [Fishbein 1966a]; 6 [Fishbein 1966b]; 8.6 [Fishbein 1966b]; 8.5 [Lu 2005]; 8 (assay at) [Draganov 2005]
pH range in Homo sapiens: 5-10 (pH 5.0: about 55% of maximal activity, pH 10.0: about 35% of maximal activity) [Lu 2005]
Temperature optimum in Homo sapiens: 32 °C [Fishbein 1966a]; 25 °C (assay at) [Billecke 2000, Draganov 2005]; 37 °C (assay at) [Lu 2005]
Temperature range in Homo sapiens: 15-37 °C (15°C: about 65% of maximal activity, 37°C: about 90% of maximal activity) [Fishbein 1966a]
pH stability in Homo sapiens: 4.5-9 (lactonase activity is quite stable) [Lu 2005]
Thermal stability in Homo sapiens: 90 °C (4 min, complete loss of activity) [Fishbein 1966a]
Stability in Homo sapiens: Ca2+, 1 mM, stabilizes [Fishbein 1966b]; association of paraoxonase 1 with high-density lipoprotein stabilizes the enzyme [Rock 2008]
Storage in Homo sapiens: 4°C, 6 months, less than 15% loss of activity [Draganov 2005]; 4°C, purified recombinant enzyme preparations typically lose about 20% of the arylesterase activity within the first month after purification, compared with less than 10% loss for the enzyme purified from serum. There is no further significant loss of the enzyme activity afterward, suggesting the existence of two pools in the purified enzyme, a labile one and a stable one [Draganov 2005]; 4°C, 50 mM Tris buffer, 50 mM NaCl, 1 mM CaCl2, 0.1% tergitol, pH 8.0, 1 month [Renault 2010]; 4°C, the enzyme activity is significantly lower after 48 h as well as after 1, 2 and 4 weeks storage when compared to enzyme activities assayed in fresh serum [Bizon 2018]
Cloning in Homo sapiens: expression of PON3 in Spodoptera frugiperda Sf9 cells using the baculovirus expression system [Lu 2005]; wild-type-like rePON1-G2E6 and its various mutants are expressed as fusion proteins with thioredoxin and His6 tags [Khersonsky 2006]; the recombinant enzyme is expressed in Trichoplusia ni High Five insect cells [Draganov 2005]; expression in Escherichia coli [Lu 2006, Bajaj 2014]; expressed in baculovirus system in Hi5 insect cells [Liu 2008]; expressed in Drosophila melanogaster [Stoltz 2008]; expressed in Escherichia coli BL21(DE3) cells [Tripathy 2017]; expressed in Escherichia coli Origami B (DE3) cells [Le 2015]
Purification in Homo sapiens: wild-type-like rePON1-G2E6 and its various mutants are expressed as fusion proteins with thioredoxin and His6 tags [Khersonsky 2006]; anion-exchange chromatography and concanavalin-A chromatography [Liu 2008]; by different types of chromatographies [Nguyen 2009]; by pseudo-affinity chromatography and gel filtration [Renault 2010]; ammonium sulfate precipitation, DEAE-Trisacryl M column chromatography, Sephacryl S300HR gel filtration, and Cibacron Blue 3GA gel filtration [Bayrak 2011]; Q-Sepharose column chromatography [Tripathy 2017]; Ni-NTA column chromatography [Le 2015]
Application in Homo sapiens: medicine (incubation of serum or high density lipoprotein from healthy subjects with very low density lipoprotein significantly decreases serum paraoxonase 1 lactonase or arylesterase activities by up to 11% or 24%, and HDL-associated paraoxonase 1 lactonase or arylesterase activities by up to 32% or 46%, respectively. Very low density lipoprotein also inhibits recombinant paraoxonase 1 lactonase or arylesterase activities by up to 20% or 42%, respectively. Bezafibrate therapy to three hypertriglyceridemic patients (400 mg/day, for one month) significantly decreased serum triglyceride concentration by 67%, and increased serum high density lipoproteincholesterol levels by 48%. Paraoxonase 1 arylesterase or paraoxonase activities in the patients' high density lipoprotein fractions after drug therapy are significantly increased by 86-88%, as compared to paraoxonase 1 activities before treatment. High density lipoprotein-paraoxonase 1 protein levels significantly increased after bezafibrate therapy) [Rosenblat 2012]
Names used in Homo sapiens: lactonase [Nguyen 2009, Renault 2010]

Protein in Saccharolobus solfataricus: php (Q97VT7) [Hiblot 2013a]
Natural substrates and products in Saccharolobus solfataricus: N-(3-oxodecanoyl)-L-homoserine lactone + H2O -> N-(3-oxodecanoyl)-L-homoserine (the best, possibly natural, substrate of wild-type enzyme) [Hiblot 2013a]
Substrates and products in Saccharolobus solfataricus: delta-dodecanolactone + H2O -> 5-hydroxydodecanoate [Hiblot 2013a]; delta-nonalactone + H2O -> 5-hydroxynonanoate [Hiblot 2013a]; delta-undecanolactone + H2O -> 5-hydroxyundecanoate [Hiblot 2013a]; dihydrocoumarin + H2O -> 3-(2-hydroxyphenyl)-propionic acid [Hiblot 2013a]; epsilon-caprolactone + H2O -> ? [Hiblot 2013a]; gamma-butyrolactone + H2O -> 4-hydroxybutanoate [Hiblot 2013a]; gamma-dodecanolactone + H2O -> 4-hydroxydodecanoate [Hiblot 2013a]; gamma-heptanolactone + H2O -> 4-hydroxyheptanoate [Hiblot 2013a]; gamma-nonalactone + H2O -> 4-hydroxynonanoate [Hiblot 2013a]; gamma-undecanolactone + H2O -> 4-hydroxyundecanoate [Hiblot 2013a]; N-(3-oxodecanoyl)-L-homoserine lactone + H2O -> N-(3-oxodecanoyl)-L-homoserine [Hiblot 2013a]; N-(3-oxododecanoyl)-L-homoserine lactone + H2O -> N-(3-oxododecanoyl)-L-homoserine [Hiblot 2013a]; N-(3-oxohexanoyl)-L-homoserine lactone + H2O -> N-(3-oxohexanoyl)-L-homoserine [Hiblot 2013a]; N-(3-oxohexanoyl)homoserine lactone + H2O -> N-(3-oxohexanoyl)homoserine [Hiblot 2013a]; N-(3-oxooctanoyl)-L-homoserine lactone + H2O -> N-(3-oxooctanoyl)-L-homoserine [Hiblot 2013a]; N-(3-oxooctanoyl)homoserine lactone + H2O -> N-(3-oxooctanoyl)homoserine [Hiblot 2013a]; N-butanoylhomoserine lactone + H2O -> N-butanoylhomoserine [Hiblot 2013a]; N-dodecanoylhomoserine lactone + H2O -> N-dodecanoylhomoserine [Hiblot 2013a]; N-hexanoylhomoserine lactone + H2O -> N-hexanoylhomoserine [Hiblot 2013a]; N-octanoylhomoserine lactone + H2O -> N-octanoylhomoserine [Hiblot 2013a]; paraoxon + H2O -> diethylphosphate + 4-nitrophenol [Hiblot 2013a]
Inhibitors (-) in Saccharolobus solfataricus: delta-undecanolactone (contrary to the wild-type enzyme and mutant enzyme W263F, the mutant enzymes W263M, W263L, W263I, W263V and W263T exhibit a substrate inhibition) [Hiblot 2013a]
Ki in Saccharolobus solfataricus: 0.789 mM for delta-undecanolactone (pH 8.3, 25°C, mutant enzyme W263V) [Hiblot 2013a]; 7.4 mM for delta-undecanolactone (pH 8.3, 25°C, mutant enzyme W263M) [Hiblot 2013a]
KM in Saccharolobus solfataricus: 0.013 mM for gamma-undecanolactone (pH 8.3, 25°C, mutant enzyme W263T) [Hiblot 2013a]; 0.0178 mM for N-(3-oxododecanoyl)-L-homoserine lactone (pH 8.3, 25°C, mutant enzyme W263I) [Hiblot 2013a]; 0.0247 mM for N-(3-oxododecanoyl)-L-homoserine lactone (pH 8.3, 25°C, mutant enzyme W263V) [Hiblot 2013a]; 0.057 mM for delta-undecanolactone (pH 8.3, 25°C, mutant enzyme W263V) [Hiblot 2013a]; 0.094 mM for delta-undecanolactone (pH 8.3, 25°C, wild-type enzyme) [Hiblot 2013a]; 0.123 mM for N-(3-oxooctanoyl)-L-homoserine lactone (pH 8.3, 25°C, wild-type enzyme) [Hiblot 2013a]; 0.13 mM for delta-undecanolactone (pH 8.3, 25°C, mutant enzyme W263T) [Hiblot 2013a]; 0.135 mM for delta-undecanolactone (pH 8.3, 25°C, mutant enzyme W263F) [Hiblot 2013a]; 0.137 mM for N-(3-oxododecanoyl)-L-homoserine lactone (pH 8.3, 25°C, mutant enzyme W263T) [Hiblot 2013a]; 0.143 mM for N-(3-oxodecanoyl)-L-homoserine lactone (pH 8.3, 25°C, wild-type enzyme) [Hiblot 2013a]; 0.145 mM for N-octanoylhomoserine lactone (pH 8.3, 25°C, wild-type enzyme) [Hiblot 2013a]; 0.146 mM for N-(3-oxododecanoyl)-L-homoserine lactone (pH 8.3, 25°C, mutant enzyme W263F) [Hiblot 2013a]; 0.161 mM for delta-undecanolactone (pH 8.3, 25°C, mutant enzyme W263M) [Hiblot 2013a]; 0.166 mM for gamma-heptanolactone (pH 8.3, 25°C, wild-type enzyme) [Hiblot 2013a]; 0.219 mM for delta-undecanolactone (pH 8.3, 25°C, mutant enzyme W263L) [Hiblot 2013a]; 0.234 mM for epsilon-caprolactone (pH 8.3, 25°C, wild-type enzyme) [Hiblot 2013a]; 0.256 mM for N-(3-oxooctanoyl)homoserine lactone (pH 8.3, 25°C, wild-type enzyme) [Hiblot 2013a]; 0.288 mM for N-(3-oxodecanoyl)-L-homoserine lactone (pH 8.3, 25°C, mutant enzyme W263F) [Hiblot 2013a]; 0.334 mM for gamma-undecanolactone (pH 8.3, 25°C, mutant enzyme W263M) [Hiblot 2013a]; 0.345 mM for N-dodecanoylhomoserine lactone (pH 8.3, 25°C, wild-type enzyme) [Hiblot 2013a]; 0.359 mM for delta-nonalactone (pH 8.3, 25°C, wild-type enzyme) [Hiblot 2013a]; 0.361 mM for gamma-undecanolactone (pH 8.3, 25°C, mutant enzyme W263I) [Hiblot 2013a]; 0.372 mM for gamma-undecanolactone (pH 8.3, 25°C, mutant enzyme W263L) [Hiblot 2013a]; 0.373 mM for gamma-undecanolactone (pH 8.3, 25°C, mutant enzyme W263F) [Hiblot 2013a]; 0.456 mM for N-(3-oxododecanoyl)-L-homoserine lactone (pH 8.3, 25°C, wild-type enzyme) [Hiblot 2013a]; 0.459 mM for N-hexanoylhomoserine lactone (pH 8.3, 25°C, wild-type enzyme) [Hiblot 2013a]; 0.558 mM for N-(3-oxohexanoyl)-L-homoserine lactone (pH 8.3, 25°C, wild-type enzyme) [Hiblot 2013a]
KM in Saccharolobus solfataricus: 0.592 mM for N-(3-oxohexanoyl)homoserine lactone (pH 8.3, 25°C, wild-type enzyme) [Hiblot 2013a]; 0.7 mM for paraoxon (pH 8.3, 25°C, mutant enzyme W263F) [Hiblot 2013a]; 0.93 mM for paraoxon (pH 8.3, 25°C, mutant enzyme W263M) [Hiblot 2013a]; 1 mM for N-(3-oxodecanoyl)-L-homoserine lactone (pH 8.3, 25°C, mutant enzyme W263T) [Hiblot 2013a]; 1.22 mM for gamma-dodecanolactone (pH 8.3, 25°C, wild-type enzyme) [Hiblot 2013a]; 1.346 mM for N-(3-oxodecanoyl)-L-homoserine lactone (pH 8.3, 25°C, mutant enzyme W263V) [Hiblot 2013a]; 1.376 mM for dihydrocoumarin (pH 8.3, 25°C, wild-type enzyme) [Hiblot 2013a]; 1.605 mM for N-(3-oxodecanoyl)-L-homoserine lactone (pH 8.3, 25°C, mutant enzyme W263I) [Hiblot 2013a]; 1.678 mM for delta-dodecanolactone (pH 8.3, 25°C, wild-type enzyme) [Hiblot 2013a]; 1.76 mM for gamma-undecanolactone (pH 8.3, 25°C, mutant enzyme W263V) [Hiblot 2013a]; 2.099 mM for gamma-undecanolactone (pH 8.3, 25°C, wild-type enzyme) [Hiblot 2013a]; 2.943 mM for gamma-nonalactone (pH 8.3, 25°C, wild-type enzyme) [Hiblot 2013a]; 24.2 mM for paraoxon (pH 8.3, 25°C, wild-type enzyme) [Hiblot 2013a]
kcat in Saccharolobus solfataricus: 0.041 s-1 for N-(3-oxohexanoyl)homoserine lactone (pH 8.3, 25°C, wild-type enzyme) [Hiblot 2013a]; 0.083 s-1 for N-(3-oxohexanoyl)-L-homoserine lactone (pH 8.3, 25°C, wild-type enzyme) [Hiblot 2013a]; 0.107 s-1 for N-(3-oxodecanoyl)-L-homoserine lactone (pH 8.3, 25°C, mutant enzyme W263T) [Hiblot 2013a]; 0.19 s-1 for N-(3-oxodecanoyl)-L-homoserine lactone (pH 8.3, 25°C, mutant enzyme W263V) [Hiblot 2013a]; 0.36 s-1 for N-hexanoylhomoserine lactone (pH 8.3, 25°C, wild-type enzyme) [Hiblot 2013a]; 0.41 s-1 for N-(3-oxododecanoyl)-L-homoserine lactone (pH 8.3, 25°C, mutant enzyme W263F) [Hiblot 2013a]; 0.42 s-1 for N-(3-oxooctanoyl)homoserine lactone (pH 8.3, 25°C, wild-type enzyme) [Hiblot 2013a]; 0.54 s-1 for N-(3-oxooctanoyl)-L-homoserine lactone (pH 8.3, 25°C, wild-type enzyme) [Hiblot 2013a]; 0.6 s-1 for N-(3-oxodecanoyl)-L-homoserine lactone (pH 8.3, 25°C, mutant enzyme W263I) [Hiblot 2013a]; 1 s-1 for N-octanoylhomoserine lactone (pH 8.3, 25°C, wild-type enzyme) [Hiblot 2013a]; 1.01 s-1 for N-(3-oxododecanoyl)-L-homoserine lactone (pH 8.3, 25°C, wild-type enzyme) [Hiblot 2013a]; 1.7 s-1 for N-dodecanoylhomoserine lactone (pH 8.3, 25°C, wild-type enzyme) [Hiblot 2013a]; 1.8 s-1 for N-(3-oxododecanoyl)-L-homoserine lactone (pH 8.3, 25°C, mutant enzyme W263I) [Hiblot 2013a]; 1.94 s-1 for gamma-undecanolactone (pH 8.3, 25°C, mutant enzyme W263I) [Hiblot 2013a]; 2.72 s-1 for gamma-dodecanolactone (pH 8.3, 25°C, wild-type enzyme) [Hiblot 2013a]; 2.92 s-1 for gamma-heptanolactone (pH 8.3, 25°C, wild-type enzyme) [Hiblot 2013a]; 3 s-1 for N-(3-oxododecanoyl)-L-homoserine lactone (pH 8.3, 25°C, mutant enzyme W263V) [Hiblot 2013a]; 3.92 s-1 for gamma-undecanolactone (pH 8.3, 25°C, mutant enzyme W263L) [Hiblot 2013a]; 3.96 s-1 for N-(3-oxodecanoyl)-L-homoserine lactone (pH 8.3, 25°C, mutant enzyme W263F) [Hiblot 2013a]; 4.25 s-1 for gamma-undecanolactone (pH 8.3, 25°C, mutant enzyme W263M) [Hiblot 2013a]; 4.45 s-1 for epsilon-caprolactone (pH 8.3, 25°C, wild-type enzyme) [Hiblot 2013a]; 4.52 s-1 for N-(3-oxodecanoyl)-L-homoserine lactone (pH 8.3, 25°C, wild-type enzyme) [Hiblot 2013a]; 4.55 s-1 for gamma-undecanolactone (pH 8.3, 25°C, mutant enzyme W263T) [Hiblot 2013a]; 4.63 s-1 for gamma-undecanolactone (pH 8.3, 25°C, mutant enzyme W263F) [Hiblot 2013a]; 4.95 s-1 for gamma-undecanolactone (pH 8.3, 25°C, wild-type enzyme) [Hiblot 2013a]; 5.54 s-1 for gamma-nonalactone (pH 8.3, 25°C, wild-type enzyme) [Hiblot 2013a]; 5.64 s-1 for gamma-undecanolactone (pH 8.3, 25°C, mutant enzyme W263V) [Hiblot 2013a]
kcat in Saccharolobus solfataricus: 6.44 s-1 for N-(3-oxododecanoyl)-L-homoserine lactone (pH 8.3, 25°C, mutant enzyme W263T) [Hiblot 2013a]; 6.82 s-1 for paraoxon (pH 8.3, 25°C, mutant enzyme W263M) [Hiblot 2013a]; 7.32 s-1 for dihydrocoumarin (pH 8.3, 25°C, wild-type enzyme) [Hiblot 2013a]; 7.38 s-1 for delta-undecanolactone (pH 8.3, 25°C, wild-type enzyme) [Hiblot 2013a]; 8.47 s-1 for paraoxon (pH 8.3, 25°C, mutant enzyme W263F) [Hiblot 2013a]; 12.6 s-1 for paraoxon (pH 8.3, 25°C, wild-type enzyme) [Hiblot 2013a]; 12.65 s-1 for delta-undecanolactone (pH 8.3, 25°C, wild-type enzyme) [Hiblot 2013a]; 15.32 s-1 for delta-nonalactone (pH 8.3, 25°C, wild-type enzyme) [Hiblot 2013a]; 44.8 s-1 for delta-undecanolactone (pH 8.3, 25°C, mutant enzyme W263V) [Hiblot 2013a]; 56.8 s-1 for delta-undecanolactone (pH 8.3, 25°C, mutant enzyme W263L) [Hiblot 2013a]; 58 s-1 for delta-undecanolactone (pH 8.3, 25°C, mutant enzyme W263I) [Hiblot 2013a]; 66.5 s-1 for delta-undecanolactone (pH 8.3, 25°C, mutant enzyme W263F) [Hiblot 2013a]; 71.2 s-1 for delta-undecanolactone (pH 8.3, 25°C, mutant enzyme W263M) [Hiblot 2013a]; 93.3 s-1 for delta-undecanolactone (pH 8.3, 25°C, mutant enzyme W263T) [Hiblot 2013a]
kcat/KM in Saccharolobus solfataricus: 0.012 mM-1 s-1 for N-butanoylhomoserine lactone (pH 8.3, 25°C, wild-type enzyme) [Hiblot 2013a]; 0.069 mM-1 s-1 for N-(3-oxohexanoyl)homoserine lactone (pH 8.3, 25°C, wild-type enzyme) [Hiblot 2013a]; 0.106 mM-1 s-1 for N-(3-oxodecanoyl)-L-homoserine lactone (pH 8.3, 25°C, mutant enzyme W263T) [Hiblot 2013a]; 0.141 mM-1 s-1 for N-(3-oxodecanoyl)-L-homoserine lactone (pH 8.3, 25°C, mutant enzyme W263V) [Hiblot 2013a]; 0.15 mM-1 s-1 for N-(3-oxohexanoyl)-L-homoserine lactone (pH 8.3, 25°C, wild-type enzyme) [Hiblot 2013a]; 0.374 mM-1 s-1 for N-(3-oxodecanoyl)-L-homoserine lactone (pH 8.3, 25°C, mutant enzyme W263I) [Hiblot 2013a]; 0.519 mM-1 s-1 for paraoxon (pH 8.3, 25°C, wild-type enzyme) [Hiblot 2013a]; 0.78 mM-1 s-1 for N-hexanoylhomoserine lactone (pH 8.3, 25°C, wild-type enzyme) [Hiblot 2013a]; 0.883 mM-1 s-1 for paraoxon (pH 8.3, 25°C, mutant enzyme W263V) [Hiblot 2013a]; 1.06 mM-1 s-1 for paraoxon (pH 8.3, 25°C, mutant enzyme W263T) [Hiblot 2013a]; 1.2 mM-1 s-1 for gamma-butyrolactone (pH 8.3, 25°C, wild-type enzyme) [Hiblot 2013a]; 1.21 mM-1 s-1 for paraoxon (pH 8.3, 25°C, mutant enzyme W263I) [Hiblot 2013a]; 1.63 mM-1 s-1 for N-(3-oxooctanoyl)homoserine lactone (pH 8.3, 25°C, wild-type enzyme) [Hiblot 2013a]; 1.88 mM-1 s-1 for gamma-nonalactone (pH 8.3, 25°C, wild-type enzyme) [Hiblot 2013a]; 2.2 mM-1 s-1 for N-(3-oxododecanoyl)-L-homoserine lactone (pH 8.3, 25°C, wild-type enzyme) [Hiblot 2013a]; 2.22 mM-1 s-1 for N-(3-oxododecanoyl)-L-homoserine lactone (pH 8.3, 25°C, wild-type enzyme) [Hiblot 2013a]; 2.23 mM-1 s-1 for gamma-dodecanolactone (pH 8.3, 25°C, wild-type enzyme) [Hiblot 2013a]; 2.36 mM-1 s-1 for gamma-undecanolactone (pH 8.3, 25°C, wild-type enzyme) [Hiblot 2013a]; 2.37 mM-1 s-1 for paraoxon (pH 8.3, 25°C, mutant enzyme W263L) [Hiblot 2013a]; 2.81 mM-1 s-1 for N-(3-oxododecanoyl)-L-homoserine lactone (pH 8.3, 25°C, mutant enzyme W263F) [Hiblot 2013a]; 3.2 mM-1 s-1 for gamma-undecanolactone (pH 8.3, 25°C, mutant enzyme W263V) [Hiblot 2013a]; 4.39 mM-1 s-1 for N-(3-oxooctanoyl)-L-homoserine lactone (pH 8.3, 25°C, wild-type enzyme) [Hiblot 2013a]; 4.9 mM-1 s-1 for N-dodecanoylhomoserine lactone (pH 8.3, 25°C, wild-type enzyme) [Hiblot 2013a]; 5.32 mM-1 s-1 for dihydrocoumarin (pH 8.3, 25°C, wild-type enzyme) [Hiblot 2013a]; 5.37 mM-1 s-1 for gamma-undecanolactone (pH 8.3, 25°C, mutant enzyme W263I) [Hiblot 2013a]; 6.9 mM-1 s-1 for N-octanoylhomoserine lactone (pH 8.3, 25°C, wild-type enzyme) [Hiblot 2013a]
kcat/KM in Saccharolobus solfataricus: 7.33 mM-1 s-1 for paraoxon (pH 8.3, 25°C, mutant enzyme W263M) [Hiblot 2013a]; 7.54 mM-1 s-1 for delta-dodecanolactone (pH 8.3, 25°C, wild-type enzyme) [Hiblot 2013a]; 10.5 mM-1 s-1 for gamma-undecanolactone (pH 8.3, 25°C, mutant enzyme W263L) [Hiblot 2013a]; 12.1 mM-1 s-1 for paraoxon (pH 8.3, 25°C, mutant enzyme W263F) [Hiblot 2013a]; 12.4 mM-1 s-1 for gamma-undecanolactone (pH 8.3, 25°C, mutant enzyme W263F) [Hiblot 2013a]; 12.7 mM-1 s-1 for gamma-undecanolactone (pH 8.3, 25°C, mutant enzyme W263M) [Hiblot 2013a]; 13.8 mM-1 s-1 for N-(3-oxodecanoyl)-L-homoserine lactone (pH 8.3, 25°C, mutant enzyme W263F) [Hiblot 2013a]; 17.6 mM-1 s-1 for gamma-heptanolactone (pH 8.3, 25°C, wild-type enzyme) [Hiblot 2013a]; 19 mM-1 s-1 for epsilon-caprolactone (pH 8.3, 25°C, wild-type enzyme) [Hiblot 2013a]; 31.6 mM-1 s-1 for N-(3-oxodecanoyl)-L-homoserine lactone (pH 8.3, 25°C, wild-type enzyme) [Hiblot 2013a]; 42.7 mM-1 s-1 for delta-nonalactone (pH 8.3, 25°C, wild-type enzyme) [Hiblot 2013a]; 47 mM-1 s-1 for N-(3-oxododecanoyl)-L-homoserine lactone (pH 8.3, 25°C, mutant enzyme W263T) [Hiblot 2013a]; 78.6 mM-1 s-1 for delta-undecanolactone (pH 8.3, 25°C, wild-type enzyme) [Hiblot 2013a]; 101 mM-1 s-1 for N-(3-oxododecanoyl)-L-homoserine lactone (pH 8.3, 25°C, mutant enzyme W263I) [Hiblot 2013a]; 121 mM-1 s-1 for N-(3-oxododecanoyl)-L-homoserine lactone (pH 8.3, 25°C, mutant enzyme W263V) [Hiblot 2013a]; 259 mM-1 s-1 for delta-undecanolactone (pH 8.3, 25°C, mutant enzyme W263L) [Hiblot 2013a]; 349 mM-1 s-1 for gamma-undecanolactone (pH 8.3, 25°C, mutant enzyme W263T) [Hiblot 2013a]; 442 mM-1 s-1 for delta-undecanolactone (pH 8.3, 25°C, mutant enzyme W263M) [Hiblot 2013a]; 492 mM-1 s-1 for delta-undecanolactone (pH 8.3, 25°C, mutant enzyme W263F) [Hiblot 2013a]; 717 mM-1 s-1 for delta-undecanolactone (pH 8.3, 25°C, mutant enzyme W263T) [Hiblot 2013a]; 792 mM-1 s-1 for delta-undecanolactone (pH 8.3, 25°C, mutant enzyme W263V) [Hiblot 2013a]

References:
[Fishbein 1966a] Fishbein, W.N.; Bessman, S.P. Purification and properties of an enzyme in human blood and rat liver microsomes catalyzing the formation and hydrolysis of gamma-lactones. I. Tissue localization, stoichiometry, specificity, distinction from esterase (1966), J. Biol. Chem., 241, 4835-4841.
[Fishbein 1966b] Fishbein, W.N.; Bessman, S.P. Purification and properties of an enzyme in human blood and rat liver microsomes catalyzing the formation and hydrolysis of gamma-lactones. II. Metal ion effects, kinetics, and equilibria (1966), J. Biol. Chem., 241, 4842-4847.
[Billecke 2000] Billecke, S.; Draganov, D.; Counsell, R.; Stetson, P.; Watson, C.; Hsu, C.; La Du, B.N. Human serum paraoxonase (PON1) isozymes Q and R hydrolyze lactones and cyclic carbonate esters (2000), Drug Metab. Dispos., 28, 1335-1342.
[Lu 2005] Lu, H.; Zhu, J.; Zang, Y.; Ze, Y.; Qin, J. Cloning, high level expression of human paraoxonase-3 in Sf9 cells and pharmacological characterization of its product (2005), Biochem. Pharmacol., 70, 1019-1025.
[Khersonsky 2006] Khersonsky, O.; Tawfik, D.S. The histidine 115-histidine 134 dyad mediates the lactonase activity of mammalian serum paraoxonases (2006), J. Biol. Chem., 281, 7649-7656.
[Draganov 2005] Draganov, D.I.; Teiber, J.F.; Speelman, A.; Osawa, Y.; Sunahara, R.; La Du, B.N. Human paraoxonases (PON1, PON2, and PON3) are lactonases with overlapping and distinct substrate specificities (2005), J. Lipid Res., 46, 1239-1247.
[Lu 2006] Lu, H.; Zhu, J.; Zang, Y.; Ze, Y.; Qin, J. Cloning, purification, and refolding of human paraoxonase-3 expressed in Escherichia coli and its characterization (2006), Protein Expr. Purif., 46, 92-99.
[Gaidukov 2007] Gaidukov, L.; Tawfik, D.S. The development of human sera tests for HDL-bound serum PON1 and its lipolactonase activity (2007), J. Lipid Res., 48, 1637-1646.
[Tavori 2008] Tavori, H.; Khatib, S.; Aviram, M.; Vaya, J. Characterization of the PON1 active site using modeling simulation, in relation to PON1 lactonase activity (2008), Bioorg. Med. Chem., 16, 7504-7509.
[Liu 2008] Liu, Y.; Mackness, B.; Mackness, M. Comparison of the ability of paraoxonases 1 and 3 to attenuate the in vitro oxidation of low-density lipoprotein and reduce macrophage oxidative stress (2008), Free Radic. Biol. Med., 45, 743-748.
[Rock 2008] Rock, W.; Rosenblat, M.; Miller-Lotan, R.; Levy, A.P.; Elias, M.; Aviram, M. Consumption of wonderful variety pomegranate juice and extract by diabetic patients increases paraoxonase 1 association with high-density lipoprotein and stimulates its catalytic activities (2008), J. Agric. Food Chem., 56, 8704-8713.
[Stoltz 2008] Stoltz, D.A.; Ozer, E.A.; Taft, P.J.; Barry, M.; Liu, L.; Kiss, P.J.; Moninger, T.O.; Parsek, M.R.; Zabner, J. Drosophila are protected from Pseudomonas aeruginosa lethality by transgenic expression of paraoxonase-1 (2008), J. Clin. Invest., 118, 3123-3131.
[Hu 2009] Hu, X.; Jiang, X.; Lenz, D.E.; Cerasoli, D.M.; Wallqvist, A. In silico analyses of substrate interactions with human serum paraoxonase 1 (2009), Proteins, 75, 486-498.
[Nguyen 2009] Nguyen, S.D.; Hung, N.D.; Cheon-Ho, P.; Ree, K.M.; Dai-Eun, S. Oxidative inactivation of lactonase activity of purified human paraoxonase 1 (PON1) (2009), Biochim. Biophys. Acta, 1790, 155-160.
[Renault 2010] Renault, F.; Carus, T.; Clery-Barraud, C.; Elias, M.; Chabriere, E.; Masson, P.; Rochu, D. Integrative analytical approach by capillary electrophoresis and kinetics under high pressure optimized for deciphering intrinsic and extrinsic cofactors that modulate activity and stability of human paraoxonase (PON1) (2010), J. Chromatogr. B Analyt. Technol. Biomed. Life Sci., 878, 1346-1355.
[Bayrak 2011] Bayrak, A.; Bayrak, T.; Demirpence, E.; Kilinc, K. Differential hydrolysis of homocysteine thiolactone by purified human serum (192)Q and (192)R PON1 isoenzymes (2011), J. Chromatogr. B, 879, 49-55.
[Hiblot 2013a] Hiblot, J.; Gotthard, G.; Elias, M.; Chabriere, E. Differential active site loop conformations mediate promiscuous activities in the lactonase SsoPox (2013), PLoS One, 8, e75272.
[Bajaj 2014] Bajaj, P.; Aggarwal, G.; Tripathy, R.K.; Pande, A.H. Interplay between amino acid residues at positions 192 and 115 in modulating hydrolytic activities of human paraoxonase 1 (2014), Biochimie, 105, 202-210.
[Rosenblat 2012] Rosenblat, M.; Ward, S.; Volkova, N.; Hayek, T.; Aviram, M. VLDL triglycerides inhibit HDL-associated paraoxonase 1 (PON1) activity: in vitro and in vivo studies (2012), Biofactors, 38, 292-299.
[Bajaj 2013] Bajaj, P.; Tripathy, R.K.; Aggarwal, G.; Pande, A.H. Characterization of human paraoxonase 1 variants suggest that His residues at 115 and 134 positions are not always needed for the lactonase/arylesterase activities of the enzyme (2013), Protein Sci., 22, 1799-1807.
[Tripathy 2017] Tripathy, R.K.; Aggarwal, G.; Bajaj, P.; Kathuria, D.; Bharatam, P.V.; Pande, A.H. Towards understanding the catalytic mechanism of human paraoxonase 1 experimental and in silico mutagenesis studies (2017), Appl. Biochem. Biotechnol., 182, 1642-1662 .
[Solmaz Avcikurt 2018] Solmaz Avcikurt, A.; Korkut, O. Effect of certain non-steroidal anti-inflammatory drugs on the paraoxonase 2 (PON2) in human monocytic cell line U937 (2018), Arch. Physiol. Biochem., 124, 378-382 .
[Arulkumar 2017] Arulkumar, M.; Vijayan, R.; Penislusshiyan, S.; Sathishkumar, P.; Angayarkanni, J.; Palvannan, T. Alteration of paraoxonase, arylesterase and lactonase activities in people around fluoride endemic area of Tamil Nadu, India (2017), Clin. Chim. Acta, 471, 206-215 .
[Bizon 2018] Bizon, A.; Milnerowicz, H. The effect of divalent metal chelators and cadmium on serum phosphotriesterase, lactonase and arylesterase activities of paraoxonase 1 (2018), Environ. Toxicol. Pharmacol., 58, 77-83 .
[Zhang 2015] Zhang, Y.; Liu, H.; He, J.; Xu, K.; Bai, H.; Wang, Y.; Zhang, F.; Zhang, J.; Cheng, L.; Fan, P. Lactonase activity and status of paraoxonase 1 in Chinese women with polycystic ovarian syndrome (2015), Eur. J. Endocrinol., 172, 391-402 .
[Perla-Kajan 2018] Perla-Kajan, J.; Borowczyk, K.; Glowacki, R.; Nygard, O.; Jakubowski, H. Paraoxonase 1 Q192R genotype and activity affect homocysteine thiolactone levels in humans (2018), FASEB J., 32, 6019 .
[Le 2015] Le, Q.A.; Kim, S.; Chang, R.; Kim, Y.H. Insights into the lactonase mechanism of serum paraoxonase 1 (PON1) experimental and quantum mechanics/molecular mechanics (QM/MM) studies (2015), J. Phys. Chem. B, 119, 9571-9585 .